# KAT6A, K(lysine) acetyltransferase 6A (Homo sapiens)

Lipid-related gene in the LIPID MAPS Proteome Database (LMP005661). Gene ID 7994. UniProt Q92794.

Synonyms: MOZ; MYST3; RUNXBP2; ZC2HC6A; ZNF220
Map Location: 8p11
EC Number: 2.3.1.48
Catalytic Activity: Acetyl-CoA + [histone] = CoA + acetyl- [histone].
Similarity: Belongs to the MYST (SAS/MOZ) family.
Subcellular Location: Nucleus .
KEGG pathways: Signaling pathways regulating pluripotency of stem cells
Reactome pathways: Chromatin modifying enzymes; HATs acetylate histones
GO function: chromatin binding (IEA); DNA binding (IEA); histone acetyltransferase activity (IEA); zinc ion binding (IEA)
GO process: aorta morphogenesis (IEA); embryonic hemopoiesis (IEA); face morphogenesis (IEA); heart morphogenesis (IEA); histone H3 acetylation (IEA); negative regulation of sequence-specific DNA binding transcription factor activity (IEA); nucleosome assembly (IEA); somatic stem cell maintenance (IEA)
GO component: nucleosome (IEA); nucleus (IEA)
Domains: Acyl-CoA N-acyltransferase; Linker histone H1/H5, domain H15; MOZ/SAS-like protein; Winged helix-turn-helix DNA-binding domain; Zinc finger, FYVE/PHD-type; Zinc finger, PHD-finger; Zinc finger, PHD-type; Zinc finger, RING-type; Zinc finger, RING/FYVE/PHD-type